Reaction: chorismate pyruvate-lyase (amino-accepting; anthranilate-forming)
KEGG reaction R00985

[Equation]
Chorismate + Ammonia <=> Anthranilate + Pyruvate + H2O

[Compounds]
* H2O (C00001, H2O)
* Ammonia (C00014, NH3)
* Pyruvate (C00022, C3H4O3)
* Anthranilate (C00108, C7H7NO2)
* Chorismate (C00251, C10H10O6)

[Substrate-product pairs]
* Pyruvate / Chorismate (RC02148)
* Anthranilate / Chorismate (RC02414)

[Pathways]
* Phenylalanine, tyrosine and tryptophan biosynthesis (map00400)
* Metabolic pathways (map01100)
* Biosynthesis of secondary metabolites (map01110)
* Biosynthesis of amino acids (map01230)

[Modules]
* Tryptophan biosynthesis, chorismate => tryptophan (M00023)

[Enzymes]
* anthranilate synthase (EC 4.1.3.27)

[Orthologs]
* anthranilate synthase / indole-3-glycerol phosphate synthase (TRP3, K01656): budding yeast TRP3
* anthranilate synthase component I (trpE, K01657): budding yeast TRP2; Arabidopsis ASA2, AT3G55870, ASA1; E. coli trpE
* anthranilate synthase component II (trpG, K01658): Arabidopsis AT1G24807, AT1G24909, AT1G25083, AT1G25155, ASB1, AT5G57890
* anthranilate synthase/phosphoribosyltransferase (trpGD, K13497): E. coli trpD
* anthranilate synthase / indole-3-glycerol phosphate synthase / phosphoribosylanthranilate isomerase (TRP1, K13501)
* anthranilate synthase (trpEG, K13503)
